# lipoprotein NlpI
KEGG ortholog K05803
Symbol: nlpI

Functional classification
- KEGG Orthology (KO) > Not Included in Pathway or Brite > Unclassified: signaling and cellular processes > Structural proteins

Genes in model organisms
- Escherichia coli K-12 MG1655: nlpI

Cross-references
- COG: COG4785

References
- Ohara M et al. Identification and characterization of a new lipoprotein, NlpI, in Escherichia coli K-12. J Bacteriol 181:4318-25 (1999) PMID:10400590
